Protein ubiquitination: steps and enzymes across species (part 1 of 7)

Class: Protein modification. Curated in 159 organisms.

Members:
- Tripartite motif-containing protein 5 (EC 2.3.2.27), 31 proteins: S-ubiquitinyl-[E2 ubiquitin-conjugating enzyme]-L-cysteine + [acceptor protein]-L-lysine = [E2 ubiquitin-conjugating enzyme]-L-cysteine + N(6)-ubiquitinyl-[acceptor protein]-L-lysine.
- F-box/SPRY domain-containing protein 1, 24 proteins
- Ubiquitin-conjugating enzyme E2 S (EC 2.3.2.23), 22 proteins: S-ubiquitinyl-[E1 ubiquitin-activating enzyme]-L-cysteine + [E2 ubiquitin-conjugating enzyme]-L-cysteine = [E1 ubiquitin-activating enzyme]-L-cysteine + S-ubiquitinyl-[E2 ubiquitin-conjugating enzyme]-L-cysteine.
- Ubiquitin-conjugating enzyme E2 2 (EC 2.3.2.23), 21 proteins: S-ubiquitinyl-[E1 ubiquitin-activating enzyme]-L-cysteine + [E2 ubiquitin-conjugating enzyme]-L-cysteine = [E1 ubiquitin-activating enzyme]-L-cysteine + S-ubiquitinyl-[E2 ubiquitin-conjugating enzyme]-L-cysteine.
- Protein cereblon, 20 proteins
- Probable E3 ubiquitin ligase complex SCF subunit sconB, 15 proteins
- Kelch-like protein diablo, 15 proteins
- DNA damage-binding protein 1, 14 proteins
- Peroxisome assembly protein 12, 13 proteins
- E3 ubiquitin ligase complex SCF subunit sconC, 13 proteins
- E3 ubiquitin-protein ligase listerin (EC 2.3.2.27), 12 proteins: S-ubiquitinyl-[E2 ubiquitin-conjugating enzyme]-L-cysteine + [acceptor protein]-L-lysine = [E2 ubiquitin-conjugating enzyme]-L-cysteine + N(6)-ubiquitinyl-[acceptor protein]-L-lysine.
- E3 ubiquitin-protein ligase BRE1 (EC 2.3.2.27), 12 proteins: S-ubiquitinyl-[E2 ubiquitin-conjugating enzyme]-L-cysteine + [acceptor protein]-L-lysine = [E2 ubiquitin-conjugating enzyme]-L-cysteine + N(6)-ubiquitinyl-[acceptor protein]-L-lysine.
- E3 ubiquitin-protein ligase RING1 (EC 2.3.2.27), 11 proteins: S-ubiquitinyl-[E2 ubiquitin-conjugating enzyme]-L-cysteine + [acceptor protein]-L-lysine = [E2 ubiquitin-conjugating enzyme]-L-cysteine + N(6)-ubiquitinyl-[acceptor protein]-L-lysine.
- DNA-dependent ATPase/E3 ubiquitin-protein ligase RAD5 (EC 2.3.2.27, 3.6.4.-), 11 proteins: S-ubiquitinyl-[E2 ubiquitin-conjugating enzyme]-L-cysteine + [acceptor protein]-L-lysine = [E2 ubiquitin-conjugating enzyme]-L-cysteine + N(6)-ubiquitinyl-[acceptor protein]-L-lysine.; ATP + H2O = ADP + phosphate + H(+)
- Peroxisome biogenesis factor 10 (EC 2.3.2.27), 10 proteins: S-ubiquitinyl-[E2 ubiquitin-conjugating enzyme]-L-cysteine + [acceptor protein]-L-lysine = [E2 ubiquitin-conjugating enzyme]-L-cysteine + N(6)-ubiquitinyl-[acceptor protein]-L-lysine.
- Ubiquitin-conjugating enzyme E2 enzyme activator PEX22, 10 proteins
- Pre-mRNA-processing factor 19 (EC 2.3.2.27), 10 proteins: S-ubiquitinyl-[E2 ubiquitin-conjugating enzyme]-L-cysteine + [acceptor protein]-L-lysine = [E2 ubiquitin-conjugating enzyme]-L-cysteine + N(6)-ubiquitinyl-[acceptor protein]-L-lysine.
- F-box/LRR-repeat protein 15, 10 proteins
- Ubiquitin-conjugating enzyme E2 PEX4 (EC 2.3.2.23), 9 proteins: S-ubiquitinyl-[E1 ubiquitin-activating enzyme]-L-cysteine + [E2 ubiquitin-conjugating enzyme]-L-cysteine = [E1 ubiquitin-activating enzyme]-L-cysteine + S-ubiquitinyl-[E2 ubiquitin-conjugating enzyme]-L-cysteine.
- TNF receptor-associated factor 6 (EC 2.3.2.27), 9 proteins: S-ubiquitinyl-[E2 ubiquitin-conjugating enzyme]-L-cysteine + [acceptor protein]-L-lysine = [E2 ubiquitin-conjugating enzyme]-L-cysteine + N(6)-ubiquitinyl-[acceptor protein]-L-lysine.
- S-phase kinase-associated protein 1, 9 proteins
- Anaphase-promoting complex subunit 5, 8 proteins
- Anaphase-promoting complex subunit CDC26, 8 proteins
- DDB1- and CUL4-associated factor 13, 8 proteins
- DET1- and DDB1-associated protein 1, 8 proteins
- F-box/LRR-repeat protein 5, 8 proteins
- E3 ubiquitin-protein ligase HACE1 (EC 2.3.2.26), 8 proteins: S-ubiquitinyl-[E2 ubiquitin-conjugating enzyme]-L-cysteine + [acceptor protein]-L-lysine = [E2 ubiquitin-conjugating enzyme]-L-cysteine + N(6)-ubiquitinyl-[acceptor protein]-L-lysine.
- E3 ubiquitin-protein ligase PPP1R11 (EC 2.3.2.27), 8 proteins: S-ubiquitinyl-[E2 ubiquitin-conjugating enzyme]-L-cysteine + [acceptor protein]-L-lysine = [E2 ubiquitin-conjugating enzyme]-L-cysteine + N(6)-ubiquitinyl-[acceptor protein]-L-lysine.
- E3 ubiquitin-protein ligase SH3RF1 (EC 2.3.2.27), 8 proteins: S-ubiquitinyl-[E2 ubiquitin-conjugating enzyme]-L-cysteine + [acceptor protein]-L-lysine = [E2 ubiquitin-conjugating enzyme]-L-cysteine + N(6)-ubiquitinyl-[acceptor protein]-L-lysine.
- Cullin-3, 8 proteins
- Breast cancer type 1 susceptibility protein homolog (EC 2.3.2.27), 8 proteins: S-ubiquitinyl-[E2 ubiquitin-conjugating enzyme]-L-cysteine + [acceptor protein]-L-lysine = [E2 ubiquitin-conjugating enzyme]-L-cysteine + N(6)-ubiquitinyl-[acceptor protein]-L-lysine.
- Postreplication repair E3 ubiquitin-protein ligase RAD18 (EC 2.3.2.27), 8 proteins: S-ubiquitinyl-[E2 ubiquitin-conjugating enzyme]-L-cysteine + [acceptor protein]-L-lysine = [E2 ubiquitin-conjugating enzyme]-L-cysteine + N(6)-ubiquitinyl-[acceptor protein]-L-lysine.
- Peptidyl-prolyl cis-trans isomerase-like 2 (EC 2.3.2.27, 5.2.1.8), 8 proteins: [protein]-peptidylproline (omega=180) = [protein]-peptidylproline (omega=0); S-ubiquitinyl-[E2 ubiquitin-conjugating enzyme]-L-cysteine + [acceptor protein]-L-lysine = [E2 ubiquitin-conjugating enzyme]-L-cysteine + N(6)-ubiquitinyl-[acceptor protein]-L-lysine.
- Probable E3 ubiquitin-protein ligase hulA (EC 2.3.2.26), 8 proteins: S-ubiquitinyl-[E2 ubiquitin-conjugating enzyme]-L-cysteine + [acceptor protein]-L-lysine = [E2 ubiquitin-conjugating enzyme]-L-cysteine + N(6)-ubiquitinyl-[acceptor protein]-L-lysine.
- Anaphase-promoting complex subunit 11, 7 proteins
- Cullin-1, 7 proteins
- Ubiquitin-conjugating enzyme E2 6 (EC 2.3.2.23), 7 proteins: S-ubiquitinyl-[E1 ubiquitin-activating enzyme]-L-cysteine + [E2 ubiquitin-conjugating enzyme]-L-cysteine = [E1 ubiquitin-activating enzyme]-L-cysteine + S-ubiquitinyl-[E2 ubiquitin-conjugating enzyme]-L-cysteine.
- DDB1- and CUL4-associated factor 12, 7 proteins
- E3 ubiquitin-protein ligase MARCHF2 (EC 2.3.2.27), 7 proteins: S-ubiquitinyl-[E2 ubiquitin-conjugating enzyme]-L-cysteine + [acceptor protein]-L-lysine = [E2 ubiquitin-conjugating enzyme]-L-cysteine + N(6)-ubiquitinyl-[acceptor protein]-L-lysine.
- E3 ubiquitin-protein ligase MARCHF5 (EC 2.3.2.27), 7 proteins: S-ubiquitinyl-[E2 ubiquitin-conjugating enzyme]-L-cysteine + [acceptor protein]-L-lysine = [E2 ubiquitin-conjugating enzyme]-L-cysteine + N(6)-ubiquitinyl-[acceptor protein]-L-lysine.
- E3 ubiquitin-protein ligase RNF181 (EC 2.3.2.27), 7 proteins: S-ubiquitinyl-[E2 ubiquitin-conjugating enzyme]-L-cysteine + [acceptor protein]-L-lysine = [E2 ubiquitin-conjugating enzyme]-L-cysteine + N(6)-ubiquitinyl-[acceptor protein]-L-lysine.
- E3 ubiquitin-protein ligase TRIM71 (EC 2.3.2.27), 7 proteins: S-ubiquitinyl-[E2 ubiquitin-conjugating enzyme]-L-cysteine + [acceptor protein]-L-lysine = [E2 ubiquitin-conjugating enzyme]-L-cysteine + N(6)-ubiquitinyl-[acceptor protein]-L-lysine.
- E3 ubiquitin-protein ligase UHRF1 (EC 2.3.2.27), 7 proteins: S-ubiquitinyl-[E2 ubiquitin-conjugating enzyme]-L-cysteine + [acceptor protein]-L-lysine = [E2 ubiquitin-conjugating enzyme]-L-cysteine + N(6)-ubiquitinyl-[acceptor protein]-L-lysine.
- Cullin-5, 7 proteins
- Kelch-like protein 20, 7 proteins
- BTB/POZ domain-containing adapter for CUL3-mediated RhoA degradation protein 2, 7 proteins
- Ubiquitin-conjugating enzyme E2 C (EC 2.3.2.23, 2.3.2.24), 7 proteins: S-ubiquitinyl-[E1 ubiquitin-activating enzyme]-L-cysteine + [E2 ubiquitin-conjugating enzyme]-L-cysteine = [E1 ubiquitin-activating enzyme]-L-cysteine + S-ubiquitinyl-[E2 ubiquitin-conjugating enzyme]-L-cysteine.; S-ubiquitinyl-[E1 ubiquitin-activating enzyme]-L-cysteine + [acceptor protein]-L-lysine = [E1 ubiquitin-activating enzyme]-L-cysteine + N(6)-monoubiquitinyl-[acceptor protein]-L-lysine.
- Ubiquitin-conjugating enzyme E2 N (EC 2.3.2.23), 7 proteins: S-ubiquitinyl-[E1 ubiquitin-activating enzyme]-L-cysteine + [E2 ubiquitin-conjugating enzyme]-L-cysteine = [E1 ubiquitin-activating enzyme]-L-cysteine + S-ubiquitinyl-[E2 ubiquitin-conjugating enzyme]-L-cysteine.
- Anaphase-promoting complex subunit 1, 6 proteins
- Anaphase-promoting complex subunit 10, 6 proteins
- Anaphase-promoting complex subunit 13, 6 proteins
- Anaphase-promoting complex subunit 2, 6 proteins
- Anaphase-promoting complex subunit 4, 6 proteins
- Anaphase-promoting complex subunit 15, 6 proteins
- E3 ubiquitin-protein ligase CHFR (EC 2.3.2.27), 6 proteins: S-ubiquitinyl-[E2 ubiquitin-conjugating enzyme]-L-cysteine + [acceptor protein]-L-lysine = [E2 ubiquitin-conjugating enzyme]-L-cysteine + N(6)-ubiquitinyl-[acceptor protein]-L-lysine.
- DNA damage-binding protein 2, 6 proteins
- F-box only protein 9, 6 proteins
- Kelch-like protein 12, 6 proteins
- Kelch-like protein 21, 6 proteins
- Kelch-like protein 3, 6 proteins
- E3 ubiquitin-protein ligase makorin-2 (EC 2.3.2.27), 6 proteins: S-ubiquitinyl-[E2 ubiquitin-conjugating enzyme]-L-cysteine + [acceptor protein]-L-lysine = [E2 ubiquitin-conjugating enzyme]-L-cysteine + N(6)-ubiquitinyl-[acceptor protein]-L-lysine.
- Peroxisome biogenesis factor 2 (EC 2.3.2.27, 2.3.2.36), 6 proteins: [E2 ubiquitin-conjugating enzyme]-S-ubiquitinyl-L-cysteine + [acceptor protein]-L-cysteine = [E2 ubiquitin-conjugating enzyme]-L-cysteine + [acceptor protein]-S-ubiquitinyl-L-cysteine.; S-ubiquitinyl-[E2 ubiquitin-conjugating enzyme]-L-cysteine + [acceptor protein]-L-lysine = [E2 ubiquitin-conjugating enzyme]-L-cysteine + N(6)-ubiquitinyl-[acceptor protein]-L-lysine.
- E3 ubiquitin-protein ligase RNF170 (EC 2.3.2.27), 6 proteins: S-ubiquitinyl-[E2 ubiquitin-conjugating enzyme]-L-cysteine + [acceptor protein]-L-lysine = [E2 ubiquitin-conjugating enzyme]-L-cysteine + N(6)-ubiquitinyl-[acceptor protein]-L-lysine.
- E3 ubiquitin-protein ligase RNF185 (EC 2.3.2.27), 6 proteins: S-ubiquitinyl-[E2 ubiquitin-conjugating enzyme]-L-cysteine + [acceptor protein]-L-lysine = [E2 ubiquitin-conjugating enzyme]-L-cysteine + N(6)-ubiquitinyl-[acceptor protein]-L-lysine.
- Speckle-type POZ protein, 6 proteins
- E3 ubiquitin-protein ligase TM129 (EC 2.3.2.27), 6 proteins: S-ubiquitinyl-[E2 ubiquitin-conjugating enzyme]-L-cysteine + [acceptor protein]-L-lysine = [E2 ubiquitin-conjugating enzyme]-L-cysteine + N(6)-ubiquitinyl-[acceptor protein]-L-lysine.
- E3 ubiquitin-protein ligase TRIP12 (EC 2.3.2.26), 6 proteins: S-ubiquitinyl-[E2 ubiquitin-conjugating enzyme]-L-cysteine + [acceptor protein]-L-lysine = [E2 ubiquitin-conjugating enzyme]-L-cysteine + N(6)-ubiquitinyl-[acceptor protein]-L-lysine.
- Ubiquitin-conjugating enzyme E2 Z (EC 2.3.2.23), 6 proteins: S-ubiquitinyl-[E1 ubiquitin-activating enzyme]-L-cysteine + [E2 ubiquitin-conjugating enzyme]-L-cysteine = [E1 ubiquitin-activating enzyme]-L-cysteine + S-ubiquitinyl-[E2 ubiquitin-conjugating enzyme]-L-cysteine.
- GATOR2 complex protein WDR24 (EC 2.3.2.27), 6 proteins: S-ubiquitinyl-[E2 ubiquitin-conjugating enzyme]-L-cysteine + [acceptor protein]-L-lysine = [E2 ubiquitin-conjugating enzyme]-L-cysteine + N(6)-ubiquitinyl-[acceptor protein]-L-lysine.
- Anaphase-promoting complex subunit 16, 6 proteins
- E3 ubiquitin-protein ligase Hakai (EC 2.3.2.27), 6 proteins: S-ubiquitinyl-[E2 ubiquitin-conjugating enzyme]-L-cysteine + [acceptor protein]-L-lysine = [E2 ubiquitin-conjugating enzyme]-L-cysteine + N(6)-ubiquitinyl-[acceptor protein]-L-lysine.
- Protein fem-1 homolog B, 6 proteins
- Kelch domain-containing protein 10, 6 proteins
- E3 ubiquitin-protein ligase MARCHF3 (EC 2.3.2.27), 6 proteins: S-ubiquitinyl-[E2 ubiquitin-conjugating enzyme]-L-cysteine + [acceptor protein]-L-lysine = [E2 ubiquitin-conjugating enzyme]-L-cysteine + N(6)-ubiquitinyl-[acceptor protein]-L-lysine.
- E3 ubiquitin-protein ligase RNF114 (EC 2.3.2.27), 6 proteins: S-ubiquitinyl-[E2 ubiquitin-conjugating enzyme]-L-cysteine + [acceptor protein]-L-lysine = [E2 ubiquitin-conjugating enzyme]-L-cysteine + N(6)-ubiquitinyl-[acceptor protein]-L-lysine.
- E3 ubiquitin-protein ligase RNF13 (EC 2.3.2.27), 6 proteins: S-ubiquitinyl-[E2 ubiquitin-conjugating enzyme]-L-cysteine + [acceptor protein]-L-lysine = [E2 ubiquitin-conjugating enzyme]-L-cysteine + N(6)-ubiquitinyl-[acceptor protein]-L-lysine.
- E3 ubiquitin-protein ligase RNF146 (EC 2.3.2.27), 6 proteins: S-ubiquitinyl-[E2 ubiquitin-conjugating enzyme]-L-cysteine + [acceptor protein]-L-lysine = [E2 ubiquitin-conjugating enzyme]-L-cysteine + N(6)-ubiquitinyl-[acceptor protein]-L-lysine.
- Suppressor of cytokine signaling 3, 6 proteins
- Tripartite motif-containing protein 2 (EC 2.3.2.27), 6 proteins: S-ubiquitinyl-[E2 ubiquitin-conjugating enzyme]-L-cysteine + [acceptor protein]-L-lysine = [E2 ubiquitin-conjugating enzyme]-L-cysteine + N(6)-ubiquitinyl-[acceptor protein]-L-lysine.
- Tripartite motif-containing protein 72 (EC 2.3.2.27), 6 proteins: S-ubiquitinyl-[E2 ubiquitin-conjugating enzyme]-L-cysteine + [acceptor protein]-L-lysine = [E2 ubiquitin-conjugating enzyme]-L-cysteine + N(6)-ubiquitinyl-[acceptor protein]-L-lysine.
- Ubiquitin-like modifier-activating enzyme 1 (EC 6.2.1.45), 6 proteins: ATP + ubiquitin + [E1 ubiquitin-activating enzyme]-L-cysteine = AMP + diphosphate + S-ubiquitinyl-[E1 ubiquitin-activating enzyme]-L-cysteine.
- Ubiquitin-conjugating enzyme E2 D2 (EC 2.3.2.23, 2.3.2.24), 6 proteins: S-ubiquitinyl-[E1 ubiquitin-activating enzyme]-L-cysteine + [E2 ubiquitin-conjugating enzyme]-L-cysteine = [E1 ubiquitin-activating enzyme]-L-cysteine + S-ubiquitinyl-[E2 ubiquitin-conjugating enzyme]-L-cysteine.; S-ubiquitinyl-[E1 ubiquitin-activating enzyme]-L-cysteine + [acceptor protein]-L-lysine = [E1 ubiquitin-activating enzyme]-L-cysteine + N(6)-monoubiquitinyl-[acceptor protein]-L-lysine.
- Ubiquitin-conjugating enzyme E2 D3 (EC 2.3.2.23, 2.3.2.24), 6 proteins: S-ubiquitinyl-[E1 ubiquitin-activating enzyme]-L-cysteine + [E2 ubiquitin-conjugating enzyme]-L-cysteine = [E1 ubiquitin-activating enzyme]-L-cysteine + S-ubiquitinyl-[E2 ubiquitin-conjugating enzyme]-L-cysteine.; S-ubiquitinyl-[E1 ubiquitin-activating enzyme]-L-cysteine + [acceptor protein]-L-lysine = [E1 ubiquitin-activating enzyme]-L-cysteine + N(6)-monoubiquitinyl-[acceptor protein]-L-lysine.
- Ubiquitin-activating enzyme E1 1 (EC 6.2.1.45), 5 proteins: ATP + ubiquitin + [E1 ubiquitin-activating enzyme]-L-cysteine = AMP + diphosphate + S-ubiquitinyl-[E1 ubiquitin-activating enzyme]-L-cysteine.
- Ankyrin repeat and SOCS box protein 11, 5 proteins
- DDB1- and CUL4-associated factor 10, 5 proteins
- Denticleless protein homolog, 5 proteins
- Protein fem-1 homolog C, 5 proteins
- E3 ubiquitin-protein ligase KCMF1 (EC 2.3.2.27), 5 proteins: S-ubiquitinyl-[E2 ubiquitin-conjugating enzyme]-L-cysteine + [acceptor protein]-L-lysine = [E2 ubiquitin-conjugating enzyme]-L-cysteine + N(6)-ubiquitinyl-[acceptor protein]-L-lysine.
- Kelch-like protein 15, 5 proteins
- Kelch-like protein 36, 5 proteins
- Probable E3 ubiquitin-protein ligase makorin-1 (EC 2.3.2.27), 5 proteins: S-ubiquitinyl-[E2 ubiquitin-conjugating enzyme]-L-cysteine + [acceptor protein]-L-lysine = [E2 ubiquitin-conjugating enzyme]-L-cysteine + N(6)-ubiquitinyl-[acceptor protein]-L-lysine.
- RanBP-type and C3HC4-type zinc finger-containing protein 1 (EC 2.3.2.31, 2.3.2.-), 5 proteins: [E2 ubiquitin-conjugating enzyme]-S-ubiquitinyl-L-cysteine + [acceptor protein]-L-lysine = [E2 ubiquitin-conjugating enzyme]-L-cysteine + [acceptor protein]-N(6)-ubiquitinyl-L-lysine.
- E3 ubiquitin-protein ligase RING2 (EC 2.3.2.27), 5 proteins: S-ubiquitinyl-[E2 ubiquitin-conjugating enzyme]-L-cysteine + [acceptor protein]-L-lysine = [E2 ubiquitin-conjugating enzyme]-L-cysteine + N(6)-ubiquitinyl-[acceptor protein]-L-lysine.
- E3 ubiquitin-protein ligase NRDP1 (EC 2.3.2.27), 5 proteins: S-ubiquitinyl-[E2 ubiquitin-conjugating enzyme]-L-cysteine + [acceptor protein]-L-lysine = [E2 ubiquitin-conjugating enzyme]-L-cysteine + N(6)-ubiquitinyl-[acceptor protein]-L-lysine.
- E3 ubiquitin-protein ligase RNFT1 (EC 2.3.2.27), 5 proteins: S-ubiquitinyl-[E2 ubiquitin-conjugating enzyme]-L-cysteine + [acceptor protein]-L-lysine = [E2 ubiquitin-conjugating enzyme]-L-cysteine + N(6)-ubiquitinyl-[acceptor protein]-L-lysine.
- Ubiquitin-conjugating enzyme E2 T (EC 2.3.2.23), 5 proteins: S-ubiquitinyl-[E1 ubiquitin-activating enzyme]-L-cysteine + [E2 ubiquitin-conjugating enzyme]-L-cysteine = [E1 ubiquitin-activating enzyme]-L-cysteine + S-ubiquitinyl-[E2 ubiquitin-conjugating enzyme]-L-cysteine.
- WD repeat and SOCS box-containing protein 1, 5 proteins
- Ankyrin repeat and SOCS box protein 17, 5 proteins
- Ankyrin repeat and SOCS box protein 8, 5 proteins
- Cell division cycle protein 27 homolog, 5 proteins
- Cytokine-inducible SH2-containing protein, 5 proteins
- Cullin-2, 5 proteins
- DDB1- and CUL4-associated factor 11, 5 proteins
- Elongin-C, 5 proteins
- F-box only protein 25, 5 proteins
- F-box only protein 32, 5 proteins
- F-box/WD repeat-containing protein 7, 5 proteins
- Kelch-like ECH-associated protein 1, 5 proteins
- Kelch-like protein 22, 5 proteins
- Kelch-like protein 25, 5 proteins
- E3 ubiquitin-protein ligase MARCHF8 (EC 2.3.2.27), 5 proteins: S-ubiquitinyl-[E2 ubiquitin-conjugating enzyme]-L-cysteine + [acceptor protein]-L-lysine = [E2 ubiquitin-conjugating enzyme]-L-cysteine + N(6)-ubiquitinyl-[acceptor protein]-L-lysine.
- E3 ubiquitin-protein ligase parkin (EC 2.3.2.31), 5 proteins: [E2 ubiquitin-conjugating enzyme]-S-ubiquitinyl-L-cysteine + [acceptor protein]-L-lysine = [E2 ubiquitin-conjugating enzyme]-L-cysteine + [acceptor protein]-N(6)-ubiquitinyl-L-lysine.
- E3 ubiquitin-protein ligase RNF10 (EC 2.3.2.27), 5 proteins: S-ubiquitinyl-[E2 ubiquitin-conjugating enzyme]-L-cysteine + [acceptor protein]-L-lysine = [E2 ubiquitin-conjugating enzyme]-L-cysteine + N(6)-ubiquitinyl-[acceptor protein]-L-lysine.
- E3 ubiquitin-protein ligase RNF128 (EC 2.3.2.27), 5 proteins: S-ubiquitinyl-[E2 ubiquitin-conjugating enzyme]-L-cysteine + [acceptor protein]-L-lysine = [E2 ubiquitin-conjugating enzyme]-L-cysteine + N(6)-ubiquitinyl-[acceptor protein]-L-lysine.
- E3 ubiquitin-protein ligase RNF138 (EC 2.3.2.27), 5 proteins: S-ubiquitinyl-[E2 ubiquitin-conjugating enzyme]-L-cysteine + [acceptor protein]-L-lysine = [E2 ubiquitin-conjugating enzyme]-L-cysteine + N(6)-ubiquitinyl-[acceptor protein]-L-lysine.
- E3 ubiquitin-protein ligase RNF152 (EC 2.3.2.27), 5 proteins: S-ubiquitinyl-[E2 ubiquitin-conjugating enzyme]-L-cysteine + [acceptor protein]-L-lysine = [E2 ubiquitin-conjugating enzyme]-L-cysteine + N(6)-ubiquitinyl-[acceptor protein]-L-lysine.
- E3 ubiquitin-protein ligase RNF166 (EC 2.3.2.27), 5 proteins: S-ubiquitinyl-[E2 ubiquitin-conjugating enzyme]-L-cysteine + [acceptor protein]-L-lysine = [E2 ubiquitin-conjugating enzyme]-L-cysteine + N(6)-ubiquitinyl-[acceptor protein]-L-lysine.
- E3 ubiquitin-protein ligase RNF182 (EC 2.3.2.27), 5 proteins: S-ubiquitinyl-[E2 ubiquitin-conjugating enzyme]-L-cysteine + [acceptor protein]-L-lysine = [E2 ubiquitin-conjugating enzyme]-L-cysteine + N(6)-ubiquitinyl-[acceptor protein]-L-lysine.
- E3 ubiquitin-protein ligase RNF34 (EC 2.3.2.27), 5 proteins: S-ubiquitinyl-[E2 ubiquitin-conjugating enzyme]-L-cysteine + [acceptor protein]-L-lysine = [E2 ubiquitin-conjugating enzyme]-L-cysteine + N(6)-ubiquitinyl-[acceptor protein]-L-lysine.
- E3 ubiquitin-protein ligase BRE1B (EC 2.3.2.27), 5 proteins: S-ubiquitinyl-[E2 ubiquitin-conjugating enzyme]-L-cysteine + [acceptor protein]-L-lysine = [E2 ubiquitin-conjugating enzyme]-L-cysteine + N(6)-ubiquitinyl-[acceptor protein]-L-lysine.
- E3 ubiquitin-protein ligase RNF8 (EC 2.3.2.27), 5 proteins: S-ubiquitinyl-[E2 ubiquitin-conjugating enzyme]-L-cysteine + [acceptor protein]-L-lysine = [E2 ubiquitin-conjugating enzyme]-L-cysteine + N(6)-ubiquitinyl-[acceptor protein]-L-lysine.
- Suppressor of cytokine signaling 2, 5 proteins
- SPRY domain-containing SOCS box protein 3, 5 proteins
- E3 ubiquitin-protein ligase TRIM10 (EC 2.3.2.27), 5 proteins: S-ubiquitinyl-[E2 ubiquitin-conjugating enzyme]-L-cysteine + [acceptor protein]-L-lysine = [E2 ubiquitin-conjugating enzyme]-L-cysteine + N(6)-ubiquitinyl-[acceptor protein]-L-lysine.
- E3 ubiquitin-protein ligase TRIM9 (EC 2.3.2.27), 5 proteins: S-ubiquitinyl-[E2 ubiquitin-conjugating enzyme]-L-cysteine + [acceptor protein]-L-lysine = [E2 ubiquitin-conjugating enzyme]-L-cysteine + N(6)-ubiquitinyl-[acceptor protein]-L-lysine.
- Ubiquitin-associated domain-containing protein 1, 5 proteins
- Ubiquitin-conjugating enzyme E2 B (EC 2.3.2.23), 5 proteins: S-ubiquitinyl-[E1 ubiquitin-activating enzyme]-L-cysteine + [E2 ubiquitin-conjugating enzyme]-L-cysteine = [E1 ubiquitin-activating enzyme]-L-cysteine + S-ubiquitinyl-[E2 ubiquitin-conjugating enzyme]-L-cysteine.
- Ubiquitin-conjugating enzyme E2 W (EC 2.3.2.23, 2.3.2.25), 5 proteins: S-ubiquitinyl-[E1 ubiquitin-activating enzyme]-L-cysteine + [E2 ubiquitin-conjugating enzyme]-L-cysteine = [E1 ubiquitin-activating enzyme]-L-cysteine + S-ubiquitinyl-[E2 ubiquitin-conjugating enzyme]-L-cysteine.; S-ubiquitinyl-[E1 ubiquitin-activating enzyme]-L-cysteine + [acceptor protein]-N-terminal-amino acid = [E1 ubiquitin-activating enzyme]-L-cysteine + N-terminal-ubiquitinyl-[acceptor protein].
- E3 ubiquitin-protein ligase E3D (EC 2.3.2.26), 5 proteins: S-ubiquitinyl-[E2 ubiquitin-conjugating enzyme]-L-cysteine + [acceptor protein]-L-lysine = [E2 ubiquitin-conjugating enzyme]-L-cysteine + N(6)-ubiquitinyl-[acceptor protein]-L-lysine.
- Ubiquitin conjugation factor E4 A (EC 2.3.2.27), 5 proteins: S-ubiquitinyl-[E2 ubiquitin-conjugating enzyme]-L-cysteine + [acceptor protein]-L-lysine = [E2 ubiquitin-conjugating enzyme]-L-cysteine + N(6)-ubiquitinyl-[acceptor protein]-L-lysine.
- E3 ubiquitin-protein ligase UBR1 (EC 2.3.2.27), 5 proteins: S-ubiquitinyl-[E2 ubiquitin-conjugating enzyme]-L-cysteine + [acceptor protein]-L-lysine = [E2 ubiquitin-conjugating enzyme]-L-cysteine + N(6)-ubiquitinyl-[acceptor protein]-L-lysine.
- E3 ubiquitin-protein ligase ZNRF1 (EC 2.3.2.27), 5 proteins: S-ubiquitinyl-[E2 ubiquitin-conjugating enzyme]-L-cysteine + [acceptor protein]-L-lysine = [E2 ubiquitin-conjugating enzyme]-L-cysteine + N(6)-ubiquitinyl-[acceptor protein]-L-lysine.
- Peroxisomal biogenesis factor 2 (EC 2.3.2.36), 5 proteins: [E2 ubiquitin-conjugating enzyme]-S-ubiquitinyl-L-cysteine + [acceptor protein]-L-cysteine = [E2 ubiquitin-conjugating enzyme]-L-cysteine + [acceptor protein]-S-ubiquitinyl-L-cysteine.
- E3 ubiquitin-protein ligase sina (EC 2.3.2.27), 5 proteins: S-ubiquitinyl-[E2 ubiquitin-conjugating enzyme]-L-cysteine + [acceptor protein]-L-lysine = [E2 ubiquitin-conjugating enzyme]-L-cysteine + N(6)-ubiquitinyl-[acceptor protein]-L-lysine.
- Ubiquitin-conjugating enzyme E2 (EC 2.3.2.23), 5 proteins: S-ubiquitinyl-[E1 ubiquitin-activating enzyme]-L-cysteine + [E2 ubiquitin-conjugating enzyme]-L-cysteine = [E1 ubiquitin-activating enzyme]-L-cysteine + S-ubiquitinyl-[E2 ubiquitin-conjugating enzyme]-L-cysteine.
- Anaphase-promoting complex subunit 7, 4 proteins
- E3 ubiquitin-protein ligase CHIP (EC 2.3.2.27), 4 proteins: S-ubiquitinyl-[E2 ubiquitin-conjugating enzyme]-L-cysteine + [acceptor protein]-L-lysine = [E2 ubiquitin-conjugating enzyme]-L-cysteine + N(6)-ubiquitinyl-[acceptor protein]-L-lysine.
- E3 ubiquitin-protein ligase COP1 (EC 2.3.2.27), 4 proteins: S-ubiquitinyl-[E2 ubiquitin-conjugating enzyme]-L-cysteine + [acceptor protein]-L-lysine = [E2 ubiquitin-conjugating enzyme]-L-cysteine + N(6)-ubiquitinyl-[acceptor protein]-L-lysine.
- Cullin-4, 4 proteins
- Ubiquitin-conjugating enzyme E2 1 (EC 2.3.2.23), 4 proteins: S-ubiquitinyl-[E1 ubiquitin-activating enzyme]-L-cysteine + [E2 ubiquitin-conjugating enzyme]-L-cysteine = [E1 ubiquitin-activating enzyme]-L-cysteine + S-ubiquitinyl-[E2 ubiquitin-conjugating enzyme]-L-cysteine.
- Ubiquitin-conjugating enzyme E2 13 (EC 2.3.2.23), 4 proteins: S-ubiquitinyl-[E1 ubiquitin-activating enzyme]-L-cysteine + [E2 ubiquitin-conjugating enzyme]-L-cysteine = [E1 ubiquitin-activating enzyme]-L-cysteine + S-ubiquitinyl-[E2 ubiquitin-conjugating enzyme]-L-cysteine.
- Ubiquitin-conjugating enzyme E2 4 (EC 2.3.2.23), 4 proteins: S-ubiquitinyl-[E1 ubiquitin-activating enzyme]-L-cysteine + [E2 ubiquitin-conjugating enzyme]-L-cysteine = [E1 ubiquitin-activating enzyme]-L-cysteine + S-ubiquitinyl-[E2 ubiquitin-conjugating enzyme]-L-cysteine.
- ERAD-associated E3 ubiquitin-protein ligase HRD1 (EC 2.3.2.27), 4 proteins: S-ubiquitinyl-[E2 ubiquitin-conjugating enzyme]-L-cysteine + [acceptor protein]-L-lysine = [E2 ubiquitin-conjugating enzyme]-L-cysteine + N(6)-ubiquitinyl-[acceptor protein]-L-lysine.
- DDB1- and CUL4-associated factor 17, 4 proteins
- F-box only protein 5, 4 proteins
- Protein fem-1 homolog A, 4 proteins
- Mediator of RNA polymerase II transcription subunit 8, 4 proteins
- Multiple epidermal growth factor-like domains protein 8, 4 proteins
- E3 ubiquitin-protein ligase rnf146 (EC 2.3.2.27), 4 proteins: S-ubiquitinyl-[E2 ubiquitin-conjugating enzyme]-L-cysteine + [acceptor protein]-L-lysine = [E2 ubiquitin-conjugating enzyme]-L-cysteine + N(6)-ubiquitinyl-[acceptor protein]-L-lysine.
- E3 ubiquitin-protein ligase RNF169 (EC 2.3.2.27), 4 proteins: S-ubiquitinyl-[E2 ubiquitin-conjugating enzyme]-L-cysteine + [acceptor protein]-L-lysine = [E2 ubiquitin-conjugating enzyme]-L-cysteine + N(6)-ubiquitinyl-[acceptor protein]-L-lysine.
- E3 ubiquitin-protein ligase RNF19B (EC 2.3.2.31), 4 proteins: [E2 ubiquitin-conjugating enzyme]-S-ubiquitinyl-L-cysteine + [acceptor protein]-L-lysine = [E2 ubiquitin-conjugating enzyme]-L-cysteine + [acceptor protein]-N(6)-ubiquitinyl-L-lysine.
- E3 ubiquitin-protein ligase RNF25 (EC 2.3.2.27), 4 proteins: S-ubiquitinyl-[E2 ubiquitin-conjugating enzyme]-L-cysteine + [acceptor protein]-L-lysine = [E2 ubiquitin-conjugating enzyme]-L-cysteine + N(6)-ubiquitinyl-[acceptor protein]-L-lysine.
- E3 ubiquitin-protein ligase SMURF2 (EC 2.3.2.26), 4 proteins: S-ubiquitinyl-[E2 ubiquitin-conjugating enzyme]-L-cysteine + [acceptor protein]-L-lysine = [E2 ubiquitin-conjugating enzyme]-L-cysteine + N(6)-ubiquitinyl-[acceptor protein]-L-lysine.
- E3 ubiquitin-protein ligase TRIM33 (EC 2.3.2.27), 4 proteins: S-ubiquitinyl-[E2 ubiquitin-conjugating enzyme]-L-cysteine + [acceptor protein]-L-lysine = [E2 ubiquitin-conjugating enzyme]-L-cysteine + N(6)-ubiquitinyl-[acceptor protein]-L-lysine.
- Ankyrin repeat and SOCS box protein 2, 4 proteins
- Ankyrin repeat and SOCS box protein 5, 4 proteins
- Ankyrin repeat and SOCS box protein 7, 4 proteins
- BRCA1-associated RING domain protein 1 (EC 2.3.2.27), 4 proteins: S-ubiquitinyl-[E2 ubiquitin-conjugating enzyme]-L-cysteine + [acceptor protein]-L-lysine = [E2 ubiquitin-conjugating enzyme]-L-cysteine + N(6)-ubiquitinyl-[acceptor protein]-L-lysine.
- E3 ubiquitin-protein ligase CBL-B (EC 2.3.2.27), 4 proteins: S-ubiquitinyl-[E2 ubiquitin-conjugating enzyme]-L-cysteine + [acceptor protein]-L-lysine = [E2 ubiquitin-conjugating enzyme]-L-cysteine + N(6)-ubiquitinyl-[acceptor protein]-L-lysine.
- Cell division cycle protein 20 homolog, 4 proteins
- Cell division cycle protein 23 homolog, 4 proteins
- Cell division cycle-associated protein 3, 4 proteins
- Cullin-7, 4 proteins
- DDB1- and CUL4-associated factor 15, 4 proteins
- DDB1- and CUL4-associated factor 8, 4 proteins
- Elongin-B, 4 proteins
- F-box/LRR-repeat protein 2, 4 proteins
- F-box only protein 3, 4 proteins
- F-box only protein 31, 4 proteins
- F-box only protein 43, 4 proteins
- F-box only protein 6, 4 proteins
- F-box only protein 7, 4 proteins
- G2/M phase-specific E3 ubiquitin-protein ligase (EC 2.3.2.26), 4 proteins: S-ubiquitinyl-[E2 ubiquitin-conjugating enzyme]-L-cysteine + [acceptor protein]-L-lysine = [E2 ubiquitin-conjugating enzyme]-L-cysteine + N(6)-ubiquitinyl-[acceptor protein]-L-lysine.
- Probable E3 ubiquitin-protein ligase IRF2BPL (EC 2.3.2.27), 4 proteins: S-ubiquitinyl-[E2 ubiquitin-conjugating enzyme]-L-cysteine + [acceptor protein]-L-lysine = [E2 ubiquitin-conjugating enzyme]-L-cysteine + N(6)-ubiquitinyl-[acceptor protein]-L-lysine.
- Kelch domain-containing protein 2, 4 proteins
- Kelch domain-containing protein 3, 4 proteins
- Kelch-like protein 13, 4 proteins
- Kelch-like protein 7, 4 proteins
- Leucine-rich repeat-containing protein 41, 4 proteins
- Leucine-rich repeat-containing protein 58, 4 proteins
- E3 ubiquitin-protein ligase MARCHF7 (EC 2.3.2.27), 4 proteins: S-ubiquitinyl-[E2 ubiquitin-conjugating enzyme]-L-cysteine + [acceptor protein]-L-lysine = [E2 ubiquitin-conjugating enzyme]-L-cysteine + N(6)-ubiquitinyl-[acceptor protein]-L-lysine.
- E3 ubiquitin-protein ligase MIB2 (EC 2.3.2.27), 4 proteins: S-ubiquitinyl-[E2 ubiquitin-conjugating enzyme]-L-cysteine + [acceptor protein]-L-lysine = [E2 ubiquitin-conjugating enzyme]-L-cysteine + N(6)-ubiquitinyl-[acceptor protein]-L-lysine.
- E3 ubiquitin-protein ligase Praja-2 (EC 2.3.2.27), 4 proteins: S-ubiquitinyl-[E2 ubiquitin-conjugating enzyme]-L-cysteine + [acceptor protein]-L-lysine = [E2 ubiquitin-conjugating enzyme]-L-cysteine + N(6)-ubiquitinyl-[acceptor protein]-L-lysine.
- RING finger protein 112 (EC 2.3.2.27), 4 proteins: S-ubiquitinyl-[E2 ubiquitin-conjugating enzyme]-L-cysteine + [acceptor protein]-L-lysine = [E2 ubiquitin-conjugating enzyme]-L-cysteine + N(6)-ubiquitinyl-[acceptor protein]-L-lysine.
- E3 ubiquitin-protein ligase RNF123 (EC 2.3.2.27), 4 proteins: S-ubiquitinyl-[E2 ubiquitin-conjugating enzyme]-L-cysteine + [acceptor protein]-L-lysine = [E2 ubiquitin-conjugating enzyme]-L-cysteine + N(6)-ubiquitinyl-[acceptor protein]-L-lysine.
- E3 ubiquitin-protein ligase RNF126 (EC 2.3.2.27), 4 proteins: S-ubiquitinyl-[E2 ubiquitin-conjugating enzyme]-L-cysteine + [acceptor protein]-L-lysine = [E2 ubiquitin-conjugating enzyme]-L-cysteine + N(6)-ubiquitinyl-[acceptor protein]-L-lysine.
- E3 ubiquitin-protein ligase RNF133 (EC 2.3.2.27), 4 proteins: S-ubiquitinyl-[E2 ubiquitin-conjugating enzyme]-L-cysteine + [acceptor protein]-L-lysine = [E2 ubiquitin-conjugating enzyme]-L-cysteine + N(6)-ubiquitinyl-[acceptor protein]-L-lysine.
- E3 ubiquitin-protein ligase RNF168 (EC 2.3.2.27), 4 proteins: S-ubiquitinyl-[E2 ubiquitin-conjugating enzyme]-L-cysteine + [acceptor protein]-L-lysine = [E2 ubiquitin-conjugating enzyme]-L-cysteine + N(6)-ubiquitinyl-[acceptor protein]-L-lysine.
- E3 ubiquitin-protein ligase BRE1A (EC 2.3.2.27), 4 proteins: S-ubiquitinyl-[E2 ubiquitin-conjugating enzyme]-L-cysteine + [acceptor protein]-L-lysine = [E2 ubiquitin-conjugating enzyme]-L-cysteine + N(6)-ubiquitinyl-[acceptor protein]-L-lysine.
- RING finger protein 39 (EC 2.3.2.27), 4 proteins: S-ubiquitinyl-[E2 ubiquitin-conjugating enzyme]-L-cysteine + [acceptor protein]-L-lysine = [E2 ubiquitin-conjugating enzyme]-L-cysteine + N(6)-ubiquitinyl-[acceptor protein]-L-lysine.
- Sharpin, 4 proteins
- Suppressor of cytokine signaling 4, 4 proteins
- E3 ubiquitin-protein ligase TRIM11 (EC 2.3.2.27), 4 proteins: S-ubiquitinyl-[E2 ubiquitin-conjugating enzyme]-L-cysteine + [acceptor protein]-L-lysine = [E2 ubiquitin-conjugating enzyme]-L-cysteine + N(6)-ubiquitinyl-[acceptor protein]-L-lysine.
- E3 ubiquitin-protein ligase TRIM13 (EC 2.3.2.27), 4 proteins: S-ubiquitinyl-[E2 ubiquitin-conjugating enzyme]-L-cysteine + [acceptor protein]-L-lysine = [E2 ubiquitin-conjugating enzyme]-L-cysteine + N(6)-ubiquitinyl-[acceptor protein]-L-lysine.
- E3 ubiquitin-protein ligase TRIM17 (EC 2.3.2.27), 4 proteins: S-ubiquitinyl-[E2 ubiquitin-conjugating enzyme]-L-cysteine + [acceptor protein]-L-lysine = [E2 ubiquitin-conjugating enzyme]-L-cysteine + N(6)-ubiquitinyl-[acceptor protein]-L-lysine.
- E3 ubiquitin-protein ligase TRIM35 (EC 2.3.2.27), 4 proteins: S-ubiquitinyl-[E2 ubiquitin-conjugating enzyme]-L-cysteine + [acceptor protein]-L-lysine = [E2 ubiquitin-conjugating enzyme]-L-cysteine + N(6)-ubiquitinyl-[acceptor protein]-L-lysine.
- E3 ubiquitin-protein ligase TRIM39 (EC 2.3.2.27), 4 proteins: S-ubiquitinyl-[E2 ubiquitin-conjugating enzyme]-L-cysteine + [acceptor protein]-L-lysine = [E2 ubiquitin-conjugating enzyme]-L-cysteine + N(6)-ubiquitinyl-[acceptor protein]-L-lysine.
- Ubiquitin-conjugating enzyme E2 D1 (EC 2.3.2.23, 2.3.2.24), 4 proteins: S-ubiquitinyl-[E1 ubiquitin-activating enzyme]-L-cysteine + [E2 ubiquitin-conjugating enzyme]-L-cysteine = [E1 ubiquitin-activating enzyme]-L-cysteine + S-ubiquitinyl-[E2 ubiquitin-conjugating enzyme]-L-cysteine.; S-ubiquitinyl-[E1 ubiquitin-activating enzyme]-L-cysteine + [acceptor protein]-L-lysine = [E1 ubiquitin-activating enzyme]-L-cysteine + N(6)-monoubiquitinyl-[acceptor protein]-L-lysine.
- Ubiquitin-conjugating enzyme E2 G1 (EC 2.3.2.23), 4 proteins: S-ubiquitinyl-[E1 ubiquitin-activating enzyme]-L-cysteine + [E2 ubiquitin-conjugating enzyme]-L-cysteine = [E1 ubiquitin-activating enzyme]-L-cysteine + S-ubiquitinyl-[E2 ubiquitin-conjugating enzyme]-L-cysteine.
- Ubiquitin-conjugating enzyme E2 G2 (EC 2.3.2.23), 4 proteins: S-ubiquitinyl-[E1 ubiquitin-activating enzyme]-L-cysteine + [E2 ubiquitin-conjugating enzyme]-L-cysteine = [E1 ubiquitin-activating enzyme]-L-cysteine + S-ubiquitinyl-[E2 ubiquitin-conjugating enzyme]-L-cysteine.
- Ubiquitin-conjugating enzyme E2 J2 (EC 2.3.2.23), 4 proteins: S-ubiquitinyl-[E1 ubiquitin-activating enzyme]-L-cysteine + [E2 ubiquitin-conjugating enzyme]-L-cysteine = [E1 ubiquitin-activating enzyme]-L-cysteine + S-ubiquitinyl-[E2 ubiquitin-conjugating enzyme]-L-cysteine.
- Ubiquitin-conjugating enzyme E2 L3 (EC 2.3.2.23), 4 proteins: S-ubiquitinyl-[E1 ubiquitin-activating enzyme]-L-cysteine + [E2 ubiquitin-conjugating enzyme]-L-cysteine = [E1 ubiquitin-activating enzyme]-L-cysteine + S-ubiquitinyl-[E2 ubiquitin-conjugating enzyme]-L-cysteine.
- Ubiquitin/ISG15-conjugating enzyme E2 L6 (EC 2.3.2.23), 4 proteins: S-ubiquitinyl-[E1 ubiquitin-activating enzyme]-L-cysteine + [E2 ubiquitin-conjugating enzyme]-L-cysteine = [E1 ubiquitin-activating enzyme]-L-cysteine + S-ubiquitinyl-[E2 ubiquitin-conjugating enzyme]-L-cysteine.
- Ubiquitin-conjugating enzyme E2 Q2 (EC 2.3.2.23), 4 proteins: S-ubiquitinyl-[E1 ubiquitin-activating enzyme]-L-cysteine + [E2 ubiquitin-conjugating enzyme]-L-cysteine = [E1 ubiquitin-activating enzyme]-L-cysteine + S-ubiquitinyl-[E2 ubiquitin-conjugating enzyme]-L-cysteine.
- von Hippel-Lindau disease tumor suppressor, 4 proteins
- E3 ubiquitin-protein ligase ZNRF3 (EC 2.3.2.27), 4 proteins: S-ubiquitinyl-[E2 ubiquitin-conjugating enzyme]-L-cysteine + [acceptor protein]-L-lysine = [E2 ubiquitin-conjugating enzyme]-L-cysteine + N(6)-ubiquitinyl-[acceptor protein]-L-lysine.
- Postreplication repair E3 ubiquitin-protein ligase rad18 (EC 2.3.2.27), 4 proteins: S-ubiquitinyl-[E2 ubiquitin-conjugating enzyme]-L-cysteine + [acceptor protein]-L-lysine = [E2 ubiquitin-conjugating enzyme]-L-cysteine + N(6)-ubiquitinyl-[acceptor protein]-L-lysine.
